1D-myo-inositol 1,4,5-trisphosphate(6-) (Homo sapiens): relations recorded in HumanCyc
Pathway Commons derived these pairs by rule from the database's reactions. Any PMIDs belong to those reactions, and may not test the pair.

1D-myo-inositol 1,4,5-trisphosphate(6-) is produced from 1D-myo-inositol 1,4,5,6-tetrakisphosphate(8-).